MNXR201812: reaction in the MetaNetX namespace

Reaction: 2 S-adenosyl-L-homocysteine (MNXM1102167) + 4-O-demethylbarbatate (MNXM1377799) + 6 CO2 (MNXM13) + 8 CoA (MNXM727276) + H2O (WATER) = 2 acetyl-CoA (MNXM1104266) + 6 malonyl-CoA (MNXM1106093) + 2 S-adenosyl-L-methionine (MNXM1363767) + 3 H(+) (MNXM1)
Mass and charge balanced.
Compounds:
- S-adenosyl-L-homocysteine (MNXM1102167; chebi:57856), C14H20N6O5S, charge 0, SMILES NC1=NC=NC2=C1N=CN2[C@@H]1O[C@H](CSCC[C@H]([NH3+])C(=O)[O-])[C@@H](O)[C@H]1O
- 4-O-demethylbarbatate (MNXM1377799; chebi:192547), C18H17O7, charge -1, SMILES CC1=CC(OC(=O)C2=C(O)C(C)=C(O)C=C2C)=C(C)C(O)=C1C(=O)[O-]
- CO2 (MNXM13; chebi:16526), CO2, charge 0, SMILES O=C=O
- CoA (MNXM727276; chebi:57287), C21H32N7O16P3S, charge -4, SMILES CC(C)(COP(=O)([O-])OP(=O)([O-])OC[C@H]1O[C@@H](N2C=NC3=C2N=CN=C3N)[C@H](O)[C@@H]1OP(=O)([O-])[O-])[C@@H](O)C(=O)NCCC(=O)NCCS
- H2O (WATER; mnx:WATER), H2O, charge 0, SMILES [H]O[H]
- acetyl-CoA (MNXM1104266; chebi:57288), C23H34N7O17P3S, charge -4, SMILES CC(=O)SCCNC(=O)CCNC(=O)[C@H](O)C(C)(C)COP(=O)([O-])OP(=O)([O-])OC[C@H]1O[C@@H](N2C=NC3=C2N=CN=C3N)[C@H](O)[C@@H]1OP(=O)([O-])[O-]
- malonyl-CoA (MNXM1106093; chebi:57384), C24H33N7O19P3S, charge -5, SMILES CC(C)(COP(=O)([O-])OP(=O)([O-])OC[C@H]1O[C@@H](N2C=NC3=C2N=CN=C3N)[C@H](O)[C@@H]1OP(=O)([O-])[O-])[C@@H](O)C(=O)NCCC(=O)NCCSC(=O)CC(=O)[O-]
- S-adenosyl-L-methionine (MNXM1363767; chebi:59789), C15H23N6O5S, charge 1, SMILES C[S+](CC[C@H]([NH3+])C(=O)[O-])C[C@H]1O[C@@H](N2C=NC3=C2N=CN=C3N)[C@H](O)[C@@H]1O
- H(+) (MNXM1; mnx:PROTON), H, charge 1, SMILES [H+]
EC numbers: 2.3.1.M106

The same reaction in each source database:
- MetaCyc RXN-22755: 2 acetyl-CoA + 6 malonyl-CoA + 2 S-adenosyl-L-methionine + 3 H+ => 4-O-demethylbarbatate + 8 coenzyme A + 6 CO2 + 2 S-adenosyl-L-homocysteine + H2O
- Rhea 72895: 6 malonyl-CoA + 2 acetyl-CoA + 2 S-adenosyl-L-methionine + 3 H(+) = 4-O-demethylbarbatate + 2 S-adenosyl-L-homocysteine + 6 CO2 + 8 CoA + H2O
